MNXR160075: O-antigen group O:62 polymerase yielding a very long O antigen chain length (100 repeat units)

Reaction: Periplasmic O antigen group O:62 polysaccharide with a very long chain length (100 repeat units) + 99 undecaprenyl diphosphate = 100 Periplasmic O antigen group O:62 repeat unit on undecaprenyl diphosphate carrier
Not balanced or not checked.
Compounds:
- Periplasmic O antigen group O:62 polysaccharide with a very long chain length (100 repeat units) (MNXM1092391; biggM:OA62_VL)
- undecaprenyl diphosphate (MNXM1364680; chebi:53042), C55H92O7P2, charge 0, SMILES CC(C)=CCCC(C)=CCCC(C)=CCCC(C)=CCCC(C)=CCCC(C)=CCCC(C)=CCCC(C)=CCCC(C)=CCCC(C)=CCCC(C)=CCOP(=O)(O)OP(=O)(O)O
- Periplasmic O antigen group O:62 repeat unit on undecaprenyl diphosphate carrier (MNXM1094378; biggM:udcdpglcnac_a1_3_rmn_a1_2_rmn_a1_3_rmn_a1_2_galnacan)

The same reaction in each source database:
- BiGG OA62PVL (O-antigen group O:62 polymerase yielding a very long O antigen chain length (100 repeat units)): 99 Undecaprenyl diphosphate + Periplasmic O antigen group O:62 polysaccharide with a very long chain length (100 repeat units) = 100 Periplasmic O antigen group O:62 repeat unit on undecaprenyl diphosphate carrier
